EC 2.3.1.22: 2-acylglycerol O-acyltransferase

Reaction catalysed:
- a 2-acylglycerol + an acyl-CoA = a 1,2-diacylglycerol + CoA
Other names: acylglycerol palmitoyltransferase; monoglyceride acyltransferase
Comments:
- Various 2-acylglycerols can act as acceptor.
- Palmitoyl-CoA and other long-chain acyl-CoAs can act as donors.
- The sn-1 position and the sn-3 position are both acylated, at about the same rate.
Class: Transferases (EC 2.-.-.-) > Acyltransferases (EC 2.3.-.-) > Transferring groups other than amino-acyl groups (EC 2.3.1.-)
Rhea reactions: a 2-acylglycerol + an acyl-CoA = a 1,2-diacylglycerol + CoA (RHEA:16741)
Pathways recorded on its proteins:
- Glycerolipid metabolism; triacylglycerol biosynthesis (12)

Swiss-Prot proteins (18 in 7 organisms):
- Bos taurus (Bovine): TMEM68 (Q0VCR6), MOGAT1 (Q70VZ7)
- Gallus gallus (Chicken): TMEM68 (Q5ZJD8)
- Homo sapiens (Human): TMEM68 (Q96MH6), LPGAT1 (Q92604), MOGAT1 (Q96PD6), MOGAT2 (Q3SYC2), MOGAT3 (Q86VF5)
- Mus musculus (Mouse): Tmem68 (Q9D850), Lpgat1 (Q91YX5), Mogat1 (Q91ZV4), Mogat2 (Q80W94)
- Saccharomyces cerevisiae (strain ATCC 204508 / S288c) (Baker's yeast): DGA1 (Q08650)
- Xenopus laevis (African clawed frog): mogat2-a (Q2KHS5), mogat2-b (Q5M7F4), mogat1 (Q3KPP4)
- Xenopus tropicalis (Western clawed frog) (Silurana tropicalis): mogat1 (Q28C88), mogat2 (Q5M8H5)
